# lysosome lumenal side
Organism: Homo sapiens
Source: Membranome, side

Members (12):
- ACP2, ATRAID, GLMP, LAMP1, LAMP2, LAMP3, M6PR, OSTM1, RNF152, RNF167, TMEM9, TMEM9B